A compound

Properties:
* Formula: C13H13BrFN5O4S2
* Exact mass: 464.9576
* Mol weight: 466.3058

Classification:
* Pesticides > Pesticides > Fungicides > Amide fungicides

The compound described above: Amisulbrom
KEGG compound C18581

Cross-references:
* CAS: 348635-87-0
* PubChem: 124489255
* ChEBI: 81846
